5prime-Hydroxy-Adenosine-3prime-RNA (cpd36481) in ModelSEED biochemistry

formula C10H12N5O7PR, charge -1; SMILES *OP(=O)([O-])O[C@H]1[C@@H](O)[C@H](n2cnc3c(N)ncnc32)O[C@@H]1CO

Synonyms: a 5'-hydroxy-adenosine-3'-[RNA]

MetaCyc 5prime-Hydroxy-Adenosine-3prime-RNA

Formed in:
- RNA-Containing-Cytidine-Adenosine <=> H+ + 5prime-Hydroxy-Adenosine-3prime-RNA + RNA-3-Cytidine-23-Cyclophosphate (rxn41926)
- H2O + RNA-Containing-Cytidine-Adenosine <=> 2 H+ + 5prime-Hydroxy-Adenosine-3prime-RNA + RNA-3prime-Cytidine-3prime-P (rxn47749)